2-methyl-3-(4-(3-pyridinylmethyl)phenyl)-2-propenoic acid
Rattus norvegicus, Comparative Toxicogenomics Database, MeSH C031517

2-methyl-3-(4-(3-pyridinylmethyl)phenyl)-2-propenoic acid results in increased activity of protein:
- Cat, Crat (PMID 3572715)
